AMF secretion and interaction with GPER-1, which drive EC progression
Autocrine motility factor promotes endometrial cancer progression by targeting GPER-1. Yiran Li, et al. Cell Commun Signal. 2019;17:22. PMC6402158, F6

Schematic representation of AMF secretion and interaction with GPER-1, which drive EC progression. AMF is secreted through a non-classical mechanism and interacts with GPER-1, which results in GPER-1 activation and translocation. AMF binding with GPER-1 activates the PI3K signaling pathway, which enhances cell growth and suppresses cell apoptosis. The interaction between AMF and GPER-1 may contribute to tumor malignancy and provide targeted therapy for the treatment of EC

Candidate Homo sapiens genes, from OCR of the figure and alias matching: GPER1, GPI, PIK3CA, PIK3R6, PIK3R5, PIK3R4, PIK3CG, PIK3CB, PIK3CD, PIK3R3
